Relations of Homo sapiens STK16 in PhosphoSitePlus, through Pathway Commons

STK16 controls phosphorylation of DRG1 [PMID 18184589].